Organism: Homo sapiens

Regulation collected from pathway and interaction resources:
AR (Androgen receptor) regulates transcription of [this gene product] [HTRIdb; PMID 20610535]
Binding partners, no direction known: ATF4 [HINT, HuRI, InnateDB, IntAct; PMID 25910212, 25416956, 29892012, 31515488, 32296183]; BFSP1 [HINT, HPRD, HuRI; PMID 33961781, 7504675]; CALCOCO1 [HINT, HuRI, IntAct; PMID 33961781, 32296183]; CDR2L [HINT, HuRI, IntAct; PMID 33961781, 32296183]; CEP44 [HINT, HuRI, IntAct; PMID 33961781, 32296183]; MBIP [HINT, IntAct; PMID 25910212, 25416956]; SCOC [HINT, HuRI; PMID 33961781]; SUFU [HINT, HuRI, IntAct; PMID 33961781, 32296183]; SYCE1 [HINT, HuRI, IntAct; PMID 25910212, 25416956, 32296183]; USHBP1 [HINT, HuRI, IntAct; PMID 25910212, 32296183]

Intercellular roles and location: intracellular, plasma membrane

Target: BFSP2
Identifier: Q13515
Protein name: Phakinin